ACD
Type: protein
Organism: Homo sapiens
Identifier: Q96AP0
Protein name: Adrenocortical dysplasia protein homolog

Curated causal relations that act on it:
1. NEK6 (Serine/threonine-protein kinase Nek6) up-regulates the activity of ACD by phosphorylation at Ser169 (SNAGLSLsQLLDEMR).
  Evidence (PMID 27396482; Homo sapiens, HEK-293 cell): NEK6-mediated phosphorylation of human TPP1 regulates telomere length through telomerase recruitment Shelterin component TPP1 plays critical roles in chromosome end protection and telomere length regulation. Specifically, TPP1 contains an OB-fold domain that provides an interface to recruit telomerase. 
2. RNF8 (E3 ubiquitin-protein ligase RNF8) stabilizes ACD by polyubiquitination at Lys147 (QDLDVQKkLYDCLEE).
  Evidence (PMID 22101936; Homo sapiens): The Rnf8 RING-finger domain is essential for Tpp1 stability and retention at telomeres. Rnf8 physically interacts with Tpp1 to generate Ubc13-dependent Lys63 polyubiquitin chains that stabilize Tpp1 at telomeres. The conserved Tpp1 residue Lys233 is important for Rnf8-mediated Tpp1 ubiquitylation and localization to telomeres.